Pathway figure: P2-dependent activation of the IRK/PI3K/Akt pathway
Paper: Nanoparticle Delivered Human Biliverdin Reductase-Based Peptide Increases Glucose Uptake by Activating IRK/Akt/GSK3 Axis: The Peptide Is Effective in the Cell and Wild-Type and Diabetic Ob/Ob Mice. Peter E. M. Gibbs, et al. J Diabetes Res. 2016;2016:4712053. PMC4886063, Figure 7
Candidate Homo sapiens genes, from OCR of the figure and alias matching: IGF1, PDK1, AKT1, GSK3B

Caption: P2-dependent activation of the IRK/PI3K/Akt pathway. IRK activates both MEK/MAPK and PI3K/Akt pathways. On one side, activated PI3K [, ] generates PtdIns(3,4, 5)P3, which interacts with the PH domain of Akt and recruits the inactive protein to the membrane, where it is phosphorylated at T308 by the 3-phosphoinositide-dependent kinase, PDK1 []. On the other side, BVR interacts with MEK1/2 and ERK1/2 to enhance activation of ERKs []. Activation of ERK1/2 results in activation of transcription factors to stimulate expression of the insulin gene []. The peptide, P2 (KYCCSRK), binds to the receptor kinase domain, which results in activation of the multistep process leading to activation of MEK1/2 in the MAPK pathway. Specific sequence motifs in hBVR mediate its interactions with proteins in the signaling pathways, where it acts as a scaffold to bring kinases in contact with their substrates []. Akts phosphorylate GSK3α, β resulting in its inactivation; the inactive GSK3s in turn cannot phosphorylate and inactivate glycogen synthase, resulting in an activation of glucose uptake.
